MNXR107378: progesterone,hydrogen-donor:oxygen oxidoreductase (hydroxylating)

Reaction: Reduced acceptor (MNXM1102419) + progesterone (MNXM730474) + O2 (MNXM735438) = testosterone acetate (MNXM732788) + Acceptor (MNXM8975) + H2O (WATER)
Not balanced or not checked.
Compounds:
- Reduced acceptor (MNXM1102419; keggC:C00030)
- progesterone (MNXM730474; chebi:17026), C21H30O2, charge 0, SMILES CC(=O)[C@H]1CC[C@H]2[C@@H]3CCC4=CC(=O)CC[C@]4(C)[C@H]3CC[C@]12C
- O2 (MNXM735438; chebi:15379), O2, charge 0, SMILES O=O
- testosterone acetate (MNXM732788; chebi:16524), C21H30O3, charge 0, SMILES CC(=O)O[C@H]1CC[C@H]2[C@@H]3CCC4=CC(=O)CC[C@]4(C)[C@H]3CC[C@]12C
- Acceptor (MNXM8975; keggC:C00028)
- H2O (WATER; mnx:WATER), H2O, charge 0, SMILES [H]O[H]
EC numbers: 1.14.99.4 (progesterone monooxygenase)

The same reaction in each source database:
- KEGG R02212 (progesterone,hydrogen-donor:oxygen oxidoreductase (hydroxylating)): Progesterone + Reduced acceptor + Oxygen <=> Testosterone acetate + Acceptor + H2O
